Ankrd33 (MGI:MGI:2443398)
Organism: Mus musculus
Type: Gene Ontology causal activity model

Annotated activities:
- Ankrd33 has no recorded molecular function [no data found: GO_REF:0000015]
- Ankrd33 acts causally upstream of or within skeletal muscle cell differentiation [mutant phenotype: PMID 22147266]
- Ankrd33 acts causally upstream of or within negative regulation of transcription regulatory region DNA binding (input Crx) [direct assay: PMID 20026326]
- Ankrd33 acts causally upstream of or within negative regulation of transcription by RNA polymerase II [direct assay: PMID 20026326]
Other statements:
- Ankrd33 (located in cytosol (part of retina; part of retinal cell)) [direct assay: PMID 20026326]
- Ankrd33 (located in nucleus (part of retina; part of retinal cell)) [direct assay: PMID 20026326]